General scheme of pathways leading to production of different hormones
Interplay between Abscisic Acid and Gibberellins, as Related to Ethylene and Sugars, in Regulating Maturation of Non-Climacteric Fruit. Fernando Alferez, et al. Int J Mol Sci. 2021 Jan;22(2):669. PMC7826998, F1

General scheme of pathways leading to production of different hormones. ABA and GAs share their biosynthetic pathway with other hormones, such as CKs. During fruit maturation, balance among hormone biosynthesis changes, and this involves carotenogenesis. IDP, isopentenyl diphosphate; GDP, geranyl diphosphate; FDP, farnesyl diphosphate; GGDP, geranyilgeranyl diphosphate . Number of arrows illustrate number of biosynthetic steps.
